EC 1.11.1.5: cytochrome-c peroxidase (BRENDA) (part 3 of 6)
Reaction: 2 ferrocytochrome c + H2O2 = 2 ferricytochrome c + 2 H2O

Activators (+):
- CcP requires reductive activation for full activity; Shewanella oneidensis [Pulcu 2012]
- model of the activation process based on the structures of the inactive oxidized and active mixed valence enzyme; Paracoccus pantotrophus [Echalier 2006]
- cardiolipin (specific activation of enzyme in liposomes. Activation is due to promotion of iron-sulfur (M80) bond breaking and also due to facilitation of H2O2 penetration to the reaction center); Bos taurus [Vladimirov 2006b]
- cardiolipin (strict concurrency between iron-sulfur of M80 bond breaking and enzyme activity enhancement at molar ratios of cardiolipin/cytochrome c of 0:1 to 50:1. Cardiolipin is 20times more effective than sodium dodecylsulfate, cardiolipin-activitated activity is reduced by high ionic strength solution, e.g. 1 M KCl); Bos taurus [Vladimirov 2006a]
- FNR protein (expression of cytochrome c peroxidase is dependent on the combination of FNR protein and OxyR protein under conditions of oxygen starvation); Escherichia coli [Partridge 2007]
- H2O2 (high-dose treatments with 50 mM H2O2 lead to an early increase in total CCP enzymatic activity, indicative of post-transcriptional regulation); Paracoccidioides brasiliensis [Dantas 2008]
- OxyR protein (expression of cytochrome c peroxidase is dependent on the combination of FNR protein and OxyR protein under conditions of oxygen starvation); Escherichia coli [Partridge 2007]
- sodium dodecylsulfate (strict concurrency between iron-sulfur of M80 bond breaking and enzyme activity enhancement at molar ratios of sodium dodecylsulfate/cytochrome c of 0:1 to 50:1. Cardiolipin is 20times more effective than sodium dodecylsulfate); Bos taurus [Vladimirov 2006a]

Inhibitors (-):
- mixed-monolayer protected colloids selectively interact with enzyme and cytochrome c based upon charge complementarity. Surface-functionalized colloids with gold cores and thiolates terminating in trimethyl-amine bind reversibly and proteins retain their native structure. Binding is reversed by high ionic strength; Saccharomyces cerevisiae [Bayraktar 2006]
- 2-heptyl-4-hydroxyquinoline N-oxide; Shewanella oneidensis [Schuetz 2011]
- 3-Amino-1,2,4-triazole (2 mM, in the presence of 2 mM H2O2, noticeably retards the growth of the enzyme gene disrupted mutants); Saccharomyces cerevisiae [Kwon 2003]
- Ag+ (inhibition of NADH oxidizing activity); Acidithiobacillus thiooxidans [Tano 1977]
- azide; Acidithiobacillus thiooxidans, Saccharomyces cerevisiae [Tano 1977, Yonetani 1965]
- azide (mixed-type inhibition. Inhibitor binding occurs at the low-potential heme active site, shifting the resulting catalytic midpoint potential in a negative direction); Nitrosomonas europaea [Elliott 2007]
- Ca2+ (1 mM of the cation in the assay solution inhibits the oxidation of horse cytochrome c but not Pseudomonas stutzeri cytochrome c551); Pseudomonas stutzeri [Timoteo 2003]
- CO (40% inhibition); Acidithiobacillus thiooxidans [Tano 1977]
- Cu2+ (inhibition of NADH oxidizing activity); Acidithiobacillus thiooxidans [Tano 1977]
- cyanide; Acidithiobacillus thiooxidans, Saccharomyces cerevisiae, Methylococcus capsulatus, Pseudomonas aeruginosa [Tano 1977, Yonetani 1965, Zahn 1997, Becker 2009]
- cyanide (competitive. Inhibitor binding occurs at the low-potential heme active site, shifting the resulting catalytic midpoint potential in a negative direction); Nitrosomonas europaea [Elliott 2007]
- cyanide (cyanide binding can act as a surrogate for the hydrogen peroxide reaction. Structural features that are important for accelerating cyanide binding are also important for accelerating the rate of hydrogen peroxide binding to the heme iron, equilibrium dissociation constants of wild-type and mutant enzymes, and pH-independent equilibrium dissociation constants for the high- and low-affinity cyanide binding phases of the triple mutants, overview); Saccharomyces cerevisiae [Bidwai 2013]
- cyanide (the W51H mutations have a weaker effect on cyanide binding, with the cyanide affinity only 2-8times weaker than for cytochrome c peroxidase. The cyanide association rate constants are between 5 and 85times slower for the W51H mutants, while the cyanide dissociation rate constants range from 3times slower to 6times faster than those of wild-type cytochrome c peroxidase); Saccharomyces cerevisiae [Foshay 2009]
- cytochrome c551 (above 0.05 mM, substrate inhibition); Pseudomonas denitrificans (nom. rej.) [Coulson 1979]
- F-; Saccharomyces cerevisiae [Yonetani 1965]
- H2O2 (2 mM, noticeably retards the growth of the enzyme gene disrupted mutants); Saccharomyces cerevisiae [Kwon 2003]
- H2O2 (at a concentration of 8% and 16% can inhibit the growth of wild-type strain H99); Cryptococcus neoformans [Giles 2005]
- Hg2+ (inhibition of NADH oxidizing activity); Acidithiobacillus thiooxidans [Tano 1977]
- L-ascorbate (poising the enzyme in the active state using sodium L-ascorbate, allows for capturing a highly active state that turns over peroxide in a high potential regime); Nitrosomonas europaea, Shewanella oneidensis [Frato 2016]
- NaN3; Methylococcus capsulatus [Zahn 1997]
- NH2OH; Methylococcus capsulatus [Zahn 1997]
- nitric oxide (complete suppression of activity. Nitrosyl complexes of cytochrome c produced during inhibition are sensitive to laser irradiation and are photolyzed during irradiation. Decomposition leads to partial restoration of enzyme activity); Bos taurus [Osipov 2006]
- nitrite (2 mM, in the presence of 0.88 M of H2O2, inhibits 50% enzyme activity); Neisseria gonorrhoeae [Turner 2003]
- NO; Saccharomyces cerevisiae [Edward 1988]
- Pb2+ (inhibition of NADH oxidizing activity); Acidithiobacillus thiooxidans [Tano 1977]

Ki:
- 0.00015 mM for cyanide; Nitrosomonas europaea [Elliott 2007]
- 0.05 mM for cyanide (pH 7, 25 microM H2O2, protein film voltammetry, the midpoint potentials of the turnover signals are used to calculate Michaelis-Menten kinetics); Pseudomonas aeruginosa [Becker 2009]

KM:
- Michaelis-Menten kinetics; Shewanella oneidensis [Pulcu 2012]
- Michaelis-Menten kinetics, overview; Leishmania major [Jasion 2012a]
- Michaelis-Menten steady-state kinetics with wild-type and mutant Leishmania major cytochrome c, overview. Comparison with kinetic of the enzyme from Saccharomyces cerevisiae; Leishmania major [Jasion 2012b]
- Rhodobacter capsulatus cytochrome c2 is slowly oxidized by peroxide in absence of presumed enzyme; Rhodobacter capsulatus [Hu 1998]
- steady-state and transient kinetics, stopped-flow kinetics at pH 4.0 and pH 8.0 at 0.10 M ionic strength, 25 °C; Saccharomyces cerevisiae [Bidwai 2013]
- 0.00013 mM for H2O2 (mutant F102W, pH 6.0, 23°C); Nitrosomonas europaea [Frato 2016]
- 0.0004 mM for H2O2 (mutant F81W, pH 6.0, 23°C); Nitrosomonas europaea [Frato 2016]
- 0.0019 mM for iso-1 ferrocytochrome c (mutant enzyme D210K, in 0.1 M potassium phosphate buffer, pH 7.5, at 25°C); Saccharomyces cerevisiae [Pearl 2007]
- 0.002 mM for ferrocytochrome c (recombinant wild-type, pH 7.5, 25°C, 100 mM phosphate buffer); Saccharomyces cerevisiae [Nakani 2006b]
- 0.002 mM for iso-1 ferrocytochrome c (mutant enzyme D18K, in 0.1 M potassium phosphate buffer, pH 7.5, at 25°C); Saccharomyces cerevisiae [Pearl 2007]
- 0.0021 mM for iso-1 ferrocytochrome c (recombinant wild type enzyme, in 0.1 M potassium phosphate buffer, pH 7.5, at 25°C); Saccharomyces cerevisiae [Pearl 2007]
- 0.0023 mM for iso-1 ferrocytochrome c (mutant enzyme E17K, in 0.1 M potassium phosphate buffer, pH 7.5, at 25°C); Saccharomyces cerevisiae [Pearl 2007]
- 0.0024 mM for iso-1 ferrocytochrome c (mutant enzyme D33K, in 0.1 M potassium phosphate buffer, pH 7.5, at 25°C); Saccharomyces cerevisiae [Pearl 2007]
- 0.0028 mM for iso-1 ferrocytochrome c (mutant enzyme E209K, in 0.1 M potassium phosphate buffer, pH 7.5, at 25°C); Saccharomyces cerevisiae [Pearl 2007]
- 0.0029 mM for iso-1 ferrocytochrome c (mutant enzyme E201K, in 0.1 M potassium phosphate buffer, pH 7.5, at 25°C); Saccharomyces cerevisiae [Pearl 2007]
- 0.003 mM for ferrocytochrome c (horse); Paracoccus denitrificans [Gilmour 1994]
- 0.0031 mM for iso-1 ferrocytochrome c (mutant enzyme E98K, in 0.1 M potassium phosphate buffer, pH 7.5, at 25°C); Saccharomyces cerevisiae [Pearl 2007]
- 0.0035 mM for iso-1 ferrocytochrome c (mutant enzyme E35K, in 0.1 M potassium phosphate buffer, pH 7.5, at 25°C); Saccharomyces cerevisiae [Pearl 2007]
- 0.0038 mM for iso-1 ferrocytochrome c (mutant enzyme E291K, in 0.1 M potassium phosphate buffer, pH 7.5, at 25°C); Saccharomyces cerevisiae [Pearl 2007]
- 0.004 mM for H2O2 (mutant F102W, pH 6.0, 23°C); Shewanella oneidensis [Frato 2016]
- 0.0041 mM for ferrocytochrome c (horse heart, with electron acceptor ethyl peroxide); Saccharomyces pastorianus, Saccharomyces cerevisiae [Yonetani 1976]
- 0.0045 mM for ferrocytochrome c (horse heart, with electron acceptor H2O2); Saccharomyces pastorianus, Saccharomyces cerevisiae [Yonetani 1976]
- 0.0045 mM for iso-1 ferrocytochrome c (mutant enzyme E32K, in 0.1 M potassium phosphate buffer, pH 7.5, at 25°C); Saccharomyces cerevisiae [Pearl 2007]
- 0.005 mM for ferrocytochrome c (horse heart); Saccharomyces cerevisiae [Yonetani 1965]
- 0.006 mM for horse ferrocytochrome c (pH 7.0); Rhodobacter capsulatus [Hu 1998]
- 0.0062 mM for H2O2 (pH5.5); Geobacter sulfurreducens [Hoffmann 2009]
- 0.008 mM for ferrocytochrome c (wild-type substrate, pH and temperature not specified in the publication); Leishmania major [Jasion 2012b]
- 0.01 mM for ferrocytochrome c (DELTA10 deltion mutant substrate, pH and temperature not specified in the publication); Leishmania major [Jasion 2012b]
- 0.01 mM for ferrocytochrome c (yeast); Saccharomyces cerevisiae [Yonetani 1965]
- 0.011 mM for ferrocytochrome c (covalent complex of mutant E290C, pH 7.5, 25°C, 100 mM phosphate buffer. Activity is due to unreacted enzyme copurifying with the complex); Saccharomyces cerevisiae [Nakani 2006b]
- 0.0113 mM for 2,2-azinobis(3-ethylbenzthiazolinesulfonic acid) (pH 7.5, temperature not specified in the publication); Shewanella oneidensis [Schuetz 2011]
- 0.013 mM for ferrocytochrome c550; Paracoccus denitrificans [Gilmour 1994]
- 0.02 mM for ferrocytochrome c (R24A substrate mutant, pH and temperature not specified in the publication); Leishmania major [Jasion 2012b]
- 0.023 mM for ferrocytochrome c (yeast, with electron acceptor ethyl peroxide); Saccharomyces pastorianus, Saccharomyces cerevisiae [Yonetani 1976]
- 0.025 mM for ferrocytochrome c (yeast, with electron acceptor H2O2); Saccharomyces pastorianus, Saccharomyces cerevisiae [Yonetani 1976]
- 0.025 mM for H2O2 (protein film voltammetry, the midpoint potentials of the turnover signals are used to calculate Michaelis-Menten kinetics); Pseudomonas aeruginosa [Becker 2009]
- 0.04 mM for ferrocytochrome c (K98A substrate mutant, pH and temperature not specified in the publication); Leishmania major [Jasion 2012b]
- 0.042 mM for horse heart ferrocytochrome c (bulk solution, 50 mM NaCl, at pH 7.0); Paracoccus pantotrophus [Paes de Sousa 2008]
- 0.047 mM for ferrocytochrome c (recombinant wild-type, pH 7.5, 25°C, 10 mM phosphate buffer); Saccharomyces cerevisiae [Nakani 2006b]
- 0.051 mM for iso-1 ferrocytochrome c (mutant enzyme E118K, in 0.1 M potassium phosphate buffer, pH 7.5, at 25°C); Saccharomyces cerevisiae [Pearl 2007]
- 0.055 mM for H2O2; Nitrosomonas europaea [Bradley 2004]
- 0.055 mM for H2O2 (pH 7.0, 0ΒΊC); Nitrosomonas europaea [Bradley 2004]
- 0.06 mM for iso-1 ferrocytochrome c (mutant enzyme E290K, in 0.1 M potassium phosphate buffer, pH 7.5, at 25°C); Saccharomyces cerevisiae [Pearl 2007]
- 0.06 mM for Rhodobacter capsulatus ferrocyctochrome c (pH 7.0); Rhodobacter capsulatus [Hu 1998]
- 0.066 mM for horse heart ferrocytochrome c (membrane solution, 50 mM NaCl, at pH 7.0); Paracoccus pantotrophus [Paes de Sousa 2008]
- 0.082 mM for iso-1 ferrocytochrome c (mutant enzyme D37K, in 0.1 M potassium phosphate buffer, pH 7.5, at 25°C); Saccharomyces cerevisiae [Pearl 2007]
- 0.1 mM for iso-1 ferrocytochrome c (Km above 0.1 mM, mutant enzyme D34K, in 0.1 M potassium phosphate buffer, pH 7.5, at 25°C); Saccharomyces cerevisiae [Pearl 2007]
- 0.1 mM for iso-1 ferrocytochrome c (Km above 0.1 mM, mutant enzyme R31E, in 0.1 M potassium phosphate buffer, pH 7.5, at 25°C); Saccharomyces cerevisiae [Pearl 2007]
- 0.13 mM for ferrocytochrome c (covalent complex of mutant E290C, pH 7.5, 25°C, 10 mM phosphate buffer. Activity is due to unreacted enzyme copurifying with the complex); Saccharomyces cerevisiae [Nakani 2006b]
- 0.31 mM for ascorbate (mutant N184R/W191F, pH 6.0, 25°C); Saccharomyces cerevisiae [Murphy 2008]
- 0.45 mM for ascorbate (mutant W191, pH 6.0, 25°C); Saccharomyces cerevisiae [Murphy 2008]
- 0.48 mM for ascorbate (mutant FY36A/N184R, pH 6.0, 25°C); Saccharomyces cerevisiae [Murphy 2008]
- 0.5 mM for ascorbate (mutant Y36A/W191F, pH 6.0, 25°C); Saccharomyces cerevisiae [Murphy 2008]
- 0.51 mM for H2O2; Methylococcus capsulatus [Zahn 1997]
- 0.71 mM for ascorbate (wild-type cytochrome c peroxidase, pH 6.0, 25°C); Saccharomyces cerevisiae [Murphy 2008]
- 1.3 mM for ascorbate (mutant Y36A/N184R/W191F, pH 6.0, 25°C); Saccharomyces cerevisiae [Murphy 2008]
- 1.7 mM for ascorbate (mutant N184R, pH 6.0, 25°C); Saccharomyces cerevisiae [Murphy 2008]
- 1.7 mM for ascorbate (mutant Y36A, pH 6.0, 25°C); Saccharomyces cerevisiae [Murphy 2008]
- 10 mM for guaiacol; Saccharomyces cerevisiae [Yonetani 1965]
- 100 mM for cytochrome c (mutant W191F, pH 6.0, 25°C, the W191F mutation dramatically reduces the activity toward cytochrome c, but in the other variants which do not contain the W191F mutation the activity toward cytochrome c is largely unaffected); Saccharomyces cerevisiae [Murphy 2008]
- 11 mM for ascorbate; Saccharomyces cerevisiae [Yonetani 1965]
- 110 mM for cytochrome c (mutant FY36A/N184R, pH 6.0, 25°C); Saccharomyces cerevisiae [Murphy 2008]
- 14 mM for guaiacol (mutant Y36A/N184R/W191F, pH 6.0, 25°C, guaiacol oxidation is not significantly affected by any of the mutations, including W191F, which is consistent with the idea that aromatic substrates such as guaiacol bind at a separate location close to the delta-heme edge and is clearly indicative of a different electron transfer pathway for the oxidation of these types of aromatic substrate); Saccharomyces cerevisiae [Murphy 2008]
- 140 mM for cytochrome c (mutant N184R, pH 6.0, 25°C); Saccharomyces cerevisiae [Murphy 2008]
- 16 mM for guaiacol (mutant FY36A/N184R, pH 6.0, 25°C); Saccharomyces cerevisiae [Murphy 2008]
- 160 mM for cytochrome c (mutant Y36A/W191F, pH 6.0, 25°C); Saccharomyces cerevisiae [Murphy 2008]
- 230 mM for cytochrome c (mutant Y36A, pH 6.0, 25°C); Saccharomyces cerevisiae [Murphy 2008]
- 27 mM for guaiacol (mutant N184R, pH 6.0, 25°C); Saccharomyces cerevisiae [Murphy 2008]
- 300 mM for cytochrome c (mutant Y36A/N184R/W191F, pH 6.0, 25°C); Saccharomyces cerevisiae [Murphy 2008]
- 34 mM for guaiacol (mutant N184R/W191F, pH 6.0, 25°C); Saccharomyces cerevisiae [Murphy 2008]
- 36 mM for guaiacol (mutant Y36A, pH 6.0, 25°C); Saccharomyces cerevisiae [Murphy 2008]
- 45 mM for guaiacol (mutant Y36A/W191F, pH 6.0, 25°C); Saccharomyces cerevisiae [Murphy 2008]
- 5 mM for pyrogallol; Saccharomyces cerevisiae [Yonetani 1965]
- 510 mM for ferrocytochrome c555; Methylococcus capsulatus [Zahn 1997]
- 53 mM for guaiacol (wild-type cytochrome c peroxidase, pH 6.0, 25°C); Saccharomyces cerevisiae [Murphy 2008]
- 57 mM for guaiacol (mutant W191, pH 6.0, 25°C); Saccharomyces cerevisiae [Murphy 2008]
- 670 mM for cytochrome c (mutant N184R/W191F, pH 6.0, 25°C); Saccharomyces cerevisiae [Murphy 2008]
- 93 mM for cytochrome c (wild-type cytochrome c peroxidase, pH 6.0, 25°C); Saccharomyces cerevisiae [Murphy 2008]

kcat:
- 0.00007 s-1 for 1-methoxynaphthalene (pH 7.0, 25°C, wild-type enzyme); Saccharomyces cerevisiae [Erman 2013]
- 0.0022 s-1 for 1-methoxynaphthalene (pH 7.0, 25°C, mutant R48L/W51L/H52L); Saccharomyces cerevisiae [Erman 2013]
- 0.0023 s-1 for 1-methoxynaphthalene (pH 7.0, 25°C, mutant R48V/W51V/H52V); Saccharomyces cerevisiae [Erman 2013]
- 0.0025 s-1 for 1-methoxynaphthalene (pH 7.0, 25°C, mutant R48A/W51A/H52A); Saccharomyces cerevisiae [Erman 2013]
- 0.01 s-1 for acrylonitrile (pH 6.0, 25°C); Saccharomyces cerevisiae [Chinchilla 2014]
- 0.06 s-1 for cytochrome c (mutant Y36A/W191F, pH 6.0, 25°C); Saccharomyces cerevisiae [Murphy 2008]
- 0.08 s-1 for cytochrome c (mutant N184R/W191F, pH 6.0, 25°C); Saccharomyces cerevisiae [Murphy 2008]
- 0.25 s-1 for ascorbate (mutant W191, pH 6.0, 25°C); Saccharomyces cerevisiae [Murphy 2008]
- 0.27 s-1 for ascorbate (mutant N184R/W191F, pH 6.0, 25°C); Saccharomyces cerevisiae [Murphy 2008]
- 0.45 s-1 for ascorbate (mutant Y36A/W191F, pH 6.0, 25°C); Saccharomyces cerevisiae [Murphy 2008]
- 0.66 s-1 for ascorbate (mutant FY36A/N184R, pH 6.0, 25°C); Saccharomyces cerevisiae [Murphy 2008]
- 0.83 s-1 for ascorbate (wild-type cytochrome c peroxidase, pH 6.0, 25°C); Saccharomyces cerevisiae [Murphy 2008]
- 0.9 s-1 for guaiacol (mutant FY36A/N184R, pH 6.0, 25°C); Saccharomyces cerevisiae [Murphy 2008]
- 1.3 s-1 for ascorbate (mutant Y36A, pH 6.0, 25°C); Saccharomyces cerevisiae [Murphy 2008]
- 1.5 s-1 for ascorbate (mutant N184R, pH 6.0, 25°C); Saccharomyces cerevisiae [Murphy 2008]
- 1.5 s-1 for guaiacol (mutant Y36A/N184R/W191F, pH 6.0, 25°C); Saccharomyces cerevisiae [Murphy 2008]
- 1.6 s-1 for cytochrome c (mutant Y36A/N184R/W191F, pH 6.0, 25°C); Saccharomyces cerevisiae [Murphy 2008]
- 1.7 s-1 for cytochrome c (mutant W191, pH 6.0, 25°C); Saccharomyces cerevisiae [Murphy 2008]
- 1.7 s-1 for H2O2 (mutant F81W, pH 6.0, 23°C); Nitrosomonas europaea [Frato 2016]
- 1167 s-1 for yeast ferrocytochrome c (pH 6, 200 mM potassium phosphate, V197C/C128A mutant); Saccharomyces cerevisiae [Guo 2004]
- 1362 s-1 for yeast ferrocytochrome c (pH 6, 200 mM potassium phosphate, wild-type enzyme); Saccharomyces cerevisiae [Guo 2004]
- 14 s-1 for guaiacol (mutant W191, pH 6.0, 25°C); Saccharomyces cerevisiae [Murphy 2008]
- 15.5 s-1 for H2O2 (pH 5.5); Geobacter sulfurreducens [Hoffmann 2009]
- 15.7 s-1 for yeast ferrocytochrome c (pH 6, 20 mM potassium phosphate, covalent complex); Saccharomyces cerevisiae [Guo 2004]
- 1500 s-1 for ferrocytochrome c (yeast); Saccharomyces cerevisiae [Yonetani 1965]
- 1510 s-1 for cytochrome c (wild-type cytochrome c peroxidase, pH 6.0, 25°C); Saccharomyces cerevisiae [Murphy 2008]
- 166.8 s-1 for horse heart ferrocytochrome c (pH 6, 200 mM potassium phosphate, V197C/C128A mutant); Saccharomyces cerevisiae [Guo 2004]
- 17.2 s-1 for ferrocytochrome c (horse); Paracoccus denitrificans [Gilmour 1994]
- 17.7 s-1 for ferrocytochrome c2; Rhodobacter capsulatus [De Smet 2001]
- 175.1 s-1 for horse heart ferrocytochrome c (pH 6, 200 mM potassium phosphate, wild-type enzyme); Saccharomyces cerevisiae [Guo 2004]
- 2.6 s-1 for ascorbate (mutant Y36A/N184R/W191F, pH 6.0, 25°C); Saccharomyces cerevisiae [Murphy 2008]
- 20.7 s-1 for horse heart ferrocytochrome c (pH 6, 20 mM potassium phosphate, covalent complex); Saccharomyces cerevisiae [Guo 2004]
- 2000 s-1 for ferrocytochrome c (horse heart); Saccharomyces cerevisiae [Yonetani 1965]
- 219.1 s-1 for yeast ferrocytochrome c (pH 6, 20 mM potassium phosphate, wild-type enzyme); Saccharomyces cerevisiae [Guo 2004]
- 23.1 s-1 for 2,2-azinobis(3-ethylbenzthiazolinesulfonic acid) (pH 7.5, temperature not specified in the publication); Shewanella oneidensis [Schuetz 2011]
- 23.6 s-1 for ferrocytochrome c (horse); Rhodobacter capsulatus [De Smet 2001]
- 240.9 s-1 for yeast ferrocytochrome c (pH 6, 20 mM potassium phosphate, V197C/C128A mutant); Saccharomyces cerevisiae [Guo 2004]
- 3 s-1 for ascorbate; Saccharomyces cerevisiae [Yonetani 1965]
- 3 s-1 for guaiacol (mutant N184R, pH 6.0, 25°C); Saccharomyces cerevisiae [Murphy 2008]
- 3.05 s-1 for ferrocytochrome c555; Methylococcus capsulatus [Zahn 1997]
- 3.2 s-1 for guaiacol (mutant Y36A/W191F, pH 6.0, 25°C); Saccharomyces cerevisiae [Murphy 2008]
- 4.1 s-1 for guaiacol (wild-type cytochrome c peroxidase, pH 6.0, 25°C); Saccharomyces cerevisiae [Murphy 2008]
- 4.2 s-1 for horse heart ferrocytochrome c (pH 6, 200 mM potassium phosphate, covalent complex); Saccharomyces cerevisiae [Guo 2004]
- 4.3 s-1 for H2O2 (wild-type, pH 6.0, 23°C); Nitrosomonas europaea [Frato 2016]
- 4.4 s-1 for guaiacol; Saccharomyces cerevisiae [Yonetani 1965]
- 4.9 s-1 for guaiacol (mutant N184R/W191F, pH 6.0, 25°C); Saccharomyces cerevisiae [Murphy 2008]
- 40 s-1 for horse ferrocytochrome c (pH 7.0); Rhodobacter capsulatus [Hu 1998]
- 40 s-1 for Rhodobacter capsulatus ferrocyctochrome c2 (pH 7.0); Rhodobacter capsulatus [Hu 1998]
- 5.4 s-1 for guaiacol (mutant Y36A, pH 6.0, 25°C); Saccharomyces cerevisiae [Murphy 2008]
- 5.5 s-1 for H2O2 (mutant F102W, pH 6.0, 23°C); Shewanella oneidensis [Frato 2016]
- 570 s-1 for cytochrome c (mutant N184R, pH 6.0, 25°C); Saccharomyces cerevisiae [Murphy 2008]
- 580 s-1 for cytochrome c (mutant Y36A, pH 6.0, 25°C); Saccharomyces cerevisiae [Murphy 2008]
- 600 s-1 for cytochrome c (mutant FY36A/N184R, pH 6.0, 25°C); Saccharomyces cerevisiae [Murphy 2008]
- 76.2 s-1 for yeast ferrocytochrome c (pH 6, 200 mM potassium phosphate, covalent complex); Saccharomyces cerevisiae [Guo 2004]
- 8 s-1 for pyrogallol; Saccharomyces cerevisiae [Yonetani 1965]
- 803.4 s-1 for horse heart ferrocytochrome c (pH 6, 20 mM potassium phosphate, V197C/C128A mutant); Saccharomyces cerevisiae [Guo 2004]
- 850.3 s-1 for horse heart ferrocytochrome c (pH 6, 20 mM potassium phosphate, wild-type enzyme); Saccharomyces cerevisiae [Guo 2004]

Specific activity:
- total activity 2.5 micromol/min/g of cells, pH 7.0; Pseudomonas stutzeri [Goodhew 1990]
- total activity 481.2 micromol/min/g of cells, pH 7.0; Paracoccus denitrificans [Goodhew 1990]
- 104.6 µmol/min/mg; Marinobacter nauticus [Alves 1999]
- 104.6 µmol/min/mg (purified enzyme, pH 7.5, 25°C); Marinobacter nauticus [Alves 1999]
- 12.9 µmol/min/mg (supernatant, pH 7.5, 25°C); Marinobacter nauticus [Alves 1999]
- 135 µmol/min/mg; Pseudomonas aeruginosa [Foote 1983]
- 18.16 µmol/min/mg; Acidithiobacillus thiooxidans [Tano 1977]
- 26.4 µmol/min/mg (2,2-azino-bis(3-ethylbenzthiazoline-6-sulfonic acid) and H2O2 as electron donor and acceptor); Geobacter sulfurreducens [Hoffmann 2009]

Function:
- CcP requires reductive activation for full activity. The rates of catalysis and activation differ between maltose-binding-protein-fusion and tag-free CcP and also depend on the identity of the electron donor; Shewanella oneidensis [Pulcu 2012]
- His175 and Asp235 in the proximal heme pocket form another H-bonding cluster that provides a proton-binding site that is responsive to changes in the redox state of the heme iron. Arg-48 is not a good candidate for the proton-binding site. Arg48 interacts with multiple waters, is located near the bottom of the solvent-access channel in CcP. The carboxylate group of heme propionate-7, His181, and Asp37 form a hydrogen-bonded cluster near the heme iron; Saccharomyces cerevisiae [DiCarlo 2011]
- cytochrome c peroxidase-cytochrome c complex: the binding interface between LmP and LmCytc has one strong and one weak ionic interaction, the Lm redox pair is more dependent on ionic interactions than on nonpolar interactions; Leishmania major [Jasion 2012b]
- enzyme-cytochrome c protein-protein docking and modeling, overview; Leishmania major [Jasion 2012a]
- resting ferric (FeIII) Ccp1III is oxidized by H2O2 to compound I,which has a FeIV heme and a cation radical on residue W191. Compound I reacts with ferrous (FeII) Cyc1II to form compound II with a FeIV heme but no W191 radical. Reaction with a second Cyc1II reduces the FeIV heme to yield resting Ccp1III. The Ccp1W191F variant rapidly reacts with H2O2 but is very slowly reduced by Cyc1II such that it exhibits negligible Cyc1II-oxidizing activity, reaction mechanism, overview; Saccharomyces cerevisiae [Martins 2013]
- structural features that are important for accelerating cyanide binding are also important for accelerating the rate of hydrogen peroxide binding to the heme iron; Saccharomyces cerevisiae [Bidwai 2013]
- the catalytic mechanism of H2O2 reduction involves formation of CcP Compound I (CpdI), an intermediate oxidized 2 equiv above the CcP Fe(III) resting state and containing Fe(IV)=O heme oxyferryl and W191 cation radical. Subsequent CpdI reduction occurs in two one-electron steps, involving complex formation with ferrous Cc, intermolecular electron transfer (ET), and product dissociation; Saccharomyces cerevisiae [Volkov 2013]
- evolution (MacA belongs to the family of diheme cytochrome c peroxidases); Geobacter sulfurreducens [Seidel 2012]
- malfunction (an enzyme knockout mutant DELTAZmcytC exhibits filamentous shapes and reduction in growth under a shaking condition at a high temperature compared to the parental strain and became hypersensitive to exogenous H2O2. Under the same condition, the mutation causes increased expression of genes for three other antioxidant enzymes. Peroxidase activity almost abolished in mutant DELTA ZmcytC. The enzyme knockout mutant strain shows activity with ubiquinol-1 as a substrate but not with reduced horse heart cytochrome c, and it shows antimycin A-sensitive NADH oxidase activity); Zymomonas mobilis [Charoensuk 2011]
- malfunction (significantly higher H2O2 accumulation in ccp1-null cells and catalytically inactive Ccp1W191F mutant cells. Ccp1W191F is a more persistent H2O2 signaling protein than wild-type Ccp1); Saccharomyces cerevisiae [Martins 2013]
- malfunction (while the wild-type CcP is very stable to oxidative degradation by excess hydrogen peroxide, CcP mutant R48A/W51A/H52A is inactivated within four cycles of the peroxygenase reaction); Saccharomyces cerevisiae [Erman 2013]
- metabolism (bacterial diheme c-type cytochrome peroxidases catalyze the periplasmic reduction of hydrogen peroxide to water. CcpA does not seem to be part of a CymAMtrA-FccA-based electron transfer network in the periplasm of Shewanella oneidensis); Shewanella oneidensis [Schuetz 2011]
- physiological function (CCP1 does not affect cell respiration under cyanide treatment, but predominantly detoxifies H2O2 by glutathione. CCP1 deficiency stimulates superoxide dismutase and alcohol dehydrogenase Adh1 activity and enhances catalase-peroxidase KatG, erythroascorbate peroxidase EAPX1, and glutathione reductase GLR1 transcription by decreasing glutathione and D-erythroascorbic acid and increasing pyruvate. The CCP1-deficient mutant maintains steady-state levels of methylglyoxal. CCP1/EAPX1 double disruptants show severe growth defects due to the D-erythroascorbic acid and glutathione depletion because of pyruvate overaccumulation. CCP1-deficient and CCP1/EAPX1 double-knockout mutants show more hyphal growth than the wild-type); Candida albicans [Shin 2017]
- physiological function (CcP catalyzes reduction of hydroperoxides using the electrons provided by its physiological binding partner cytochrome c); Saccharomyces cerevisiae [Volkov 2013]

References:
[Foote 1983] Foote, N.; Thompson, A.C.; Barber, D.; Greenwood, C. Pseudomonas cytochrome C-551 peroxidase. A purification procedure and study of CO-binding kinetics (1983), Biochem. J., 209, 701-707.
[Coulson 1979] Coulson, A.F.W.; Oliver, R.I.C. Isolation and properties of cytochrome c peroxidase from Pseudomonas denitrificans (1979), Biochem. J., 181, 159-169.
[Tano 1977] Tano, T.; Sakai, K.; Sugio, T.; Imai, K. Purification and some properties of a ferrocytochrome c: hydrogen-peroxide oxidoreductase from Thiobacillus thiooxidans (1977), Agric. Biol. Chem., 41, 323-330.
[Yonetani 1976] Yonetani, T. Cytochrome C peroxidase (1976), The Enzymes, 3rd Ed. (Boyer, P. D. , ed. ), 13, 345-361.
[Yonetani 1965] Yonetani, T.; Ray, G.S. Studies on cytochrome c peroxidase. I. Purification and some properties (1965), J. Biol. Chem., 240, 4503-4508.
[Edward 1988] Edward, S.L.; Kraut, J.; Poulos, T.L. Crystal structure of nitric oxide inhibited cytochrome c peroxidase (1988), Biochemistry, 27, 8074-8081.
[Zahn 1997] Zahn, J.A.; Arciero, D.M.; Hooper, A.B.; Coats, J.R.; Dispirito, A.A. Cytochrome c peroxidase from Methylococcus capsulatus Bath (1997), Arch. Microbiol., 168, 362-372.
[Alves 1999] Alves, T.; Besson, S.; Duarte, L.C.; Pettigrew, G.W.; Girio, F.M.F.; Devreese, B.; Vandenberghe, I.; Van Beeumen, J.; Fauque, G.; Moura, I. A cytochrome c peroxidase from Pseudomonas nautica 617 active at high ionic strength: expression, purification and characterization (1999), Biochim. Biophys. Acta, 1434, 248-259.
[De Smet 2001] De Smet, L.; Pettigrew, G.W.; Van Beeumen, J.J. Cloning, overproduction and characterization of cytochrome c peroxidase from the purple phototrophic bacterium Rhodobacter capsulatus (2001), Eur. J. Biochem., 268, 6559-6568.
[Gilmour 1994] Gilmour, R.; Goodhew, C.F.; Pettigrew, G.W.; Prazeres, S.; Moura, J.J.G.; Moura, I. The kinetics of the oxidation of cytochrome c by Paracoccus cytochrome c peroxidase (1994), Biochem. J., 300, 907-914.
[Turner 2003] Turner, S.; Reid, E.; Smith, H.; Cole, J. A novel cytochrome c peroxidase from Neisseria gonorrhoeae: a lipoprotein from a Gram-negative bacterium (2003), Biochem. J., 373, 865-873.
[Kwon 2003] Kwon, M.; Chong, S.; Han, S.; Kim, K. Oxidative stresses elevate the expression of cytochrome c peroxidase in Saccharomyces cerevisiae (2003), Biochim. Biophys. Acta, 1623, 1-5.
[Giles 2005] Giles, S.S.; Perfect, J.R.; Cox, G.M. Cytochrome c peroxidase contributes to the antioxidant defense of Cryptococcus neoformans (2005), Fungal Genet. Biol., 42, 20-29.
[Bradley 2004] Bradley, A.L.; Chobot, S.E.; Arciero, D.M.; Hooper, A.B.; Elliott, S.J. A distinctive electrocatalytic response from the cytochrome c peroxidase of nitrosomonas europaea (2004), J. Biol. Chem., 279, 13297-13300.
[Timoteo 2003] Timoteo, C.G.; Tavares, P.; Goodhew, C.F.; Duarte, L.C.; Jumel, K.; Girio, F.M.; Harding, S.; Pettigrew, G.W.; Moura, I. Ca2+ and the bacterial peroxidases: the cytochrome c peroxidase from Pseudomonas stutzeri (2003), J. Biol. Inorg. Chem., 8, 29-37.
[Guo 2004] Guo, M.; Bhaskar, B.; Li, H.; Barrows, T.P.; Poulos, T.L. Crystal structure and characterization of a cytochrome c peroxidase-cytochrome c site-specific cross-link (2004), Proc. Natl. Acad. Sci. USA, 101, 5940-5945.
[Goodhew 1990] Goodhew, C.F.; Wilson, I.B.; Hunter, D.J.; Pettigrew, G.W. The cellular location and specificity of bacterial cytochrome c peroxidases (1990), Biochem. J., 271, 707-712.
[Hu 1998] Hu, W.; De Smet, L.; Van Driessche, G.; Bartsch, R.G.; Meyer, T.E.; Cusanovich, M.A.; Van Beeumen, J. Characterization of cytochrome c-556 from the purple phototrophic bacterium Rhodobacter capsulatus as a cytochrome-c peroxidase (1998), Eur. J. Biochem., 258, 29-36.
[Nakani 2006b] Nakani, S.; Viriyakul, T.; Mitchell, R.; Vitello, L.B.; Erman, J.E. Characterization of a covalently linked yeast cytochrome c-cytochrome c peroxidase complex: evidence for a single, catalytically active cytochrome c binding site on cytochrome c peroxidase (2006), Biochemistry, 45, 9887-9893.
[Osipov 2006] Osipov, A.N.; Stepanov, G.O.; Vladimirov, Y.A.; Kozlov, A.V.; Kagan, V.E. Regulation of cytochrome C peroxidase activity by nitric oxide and laser irradiation (2006), Biochemistry (Moscow), 71, 1128-1132.
[Vladimirov 2006a] Vladimirov, Y.A.; Proskurnina, E.V.; Izmailov, D.Y.; Novikov, A.A.; Brusnichkin, A.V.; Osipov, A.N.; Kagan, V.E. Mechanism of activation of cytochrome C peroxidase activity by cardiolipin (2006), Biochemistry (Moscow), 71, 989-997.
[Vladimirov 2006b] Vladimirov, Y.A.; Proskurnina, E.V.; Izmailov, D.Y.; Novikov, A.A.; Brusnichkin, A.V.; Osipov, A.N.; Kagan, V.E. Cardiolipin activates cytochrome c peroxidase activity since it facilitates H2O2 access to heme (2006), Biochemistry (Moscow), 71, 998-1005.
[Bayraktar 2006] Bayraktar, H.; Ghosh, P.S.; Rotello, V.M.; Knapp, M.J. Disruption of protein-protein interactions using nanoparticles: inhibition of cytochrome c peroxidase (2006), Chem. Commun. (Camb. ), 2006, 1390-1392.
[Elliott 2007] Elliott, S.J.; Bradley, A.L.; Arciero, D.M.; Hooper, A.B. Protonation and inhibition of Nitrosomonas europaea cytochrome c peroxidase observed with protein film voltammetry (2007), J. Inorg. Biochem., 101, 173-179.
[Echalier 2006] Echalier, A.; Goodhew, C.F.; Pettigrew, G.W.; Fueloep, V. Activation and catalysis of the di-heme cytochrome c peroxidase from Paracoccus pantotrophus (2006), Structure, 14, 107-117.
[Pearl 2007] Pearl, N.M.; Jacobson, T.; Arisa, M.; Vitello, L.B.; Erman, J.E. Effect of single-site charge-reversal mutations on the catalytic properties of yeast cytochrome c peroxidase: mutations near the high-affinity cytochrome c binding site (2007), Biochemistry, 46, 8263-8272.
[Paes de Sousa 2008] Paes de Sousa, P.M.; Pauleta, S.R.; Rodrigues, D.; Simoes Goncalves, M.L.; Pettigrew, G.W.; Moura, I.; Moura, J.J.; Correia Dos Santos, M.M. Benefits of membrane electrodes in the electrochemistry of metalloproteins: mediated catalysis of Paracoccus pantotrophus cytochrome c peroxidase by horse cytochrome c: a case study (2008), J. Biol. Inorg. Chem., 13, 779-787.
[Partridge 2007] Partridge, J.D.; Poole, R.K.; Green, J. The Escherichia coli yhjA gene, encoding a predicted cytochrome c peroxidase, is regulated by FNR and OxyR (2007), Microbiology, 153, 1499-1507.
[Dantas 2008] Dantas, A.S.; Andrade, R.V.; de Carvalho, M.J.; Felipe, M.S.; Campos, E.G. Oxidative stress response in Paracoccidioides brasiliensis: assessing catalase and cytochrome c peroxidase (2008), Mycol. Res., 112, 747-756.
[Murphy 2008] Murphy, E.J.; Metcalfe, C.L.; Basran, J.; Moody, P.C.; Raven, E.L. Engineering the substrate specificity and reactivity of a heme protein: creation of an ascorbate binding site in cytochrome c peroxidase (2008), Biochemistry, 47, 13933-13941.
[Foshay 2009] Foshay, M.C.; Vitello, L.B.; Erman, J.E. Relocation of the distal histidine in cytochrome c peroxidase: properties of CcP(W51H), CcP(W51H/H52W), and CcP(W51H/H52L) (2009), Biochemistry, 48, 5417-5425.
[Becker 2009] Becker, C.F.; Watmough, N.J.; Elliott, S.J. Electrochemical evidence for multiple peroxidatic heme states of the diheme cytochrome c peroxidase of Pseudomonas aeruginosa (2009), Biochemistry, 48, 87-95.
[Hoffmann 2009] Hoffmann, M.; Seidel, J.; Einsle, O. CcpA from Geobacter sulfurreducens is a basic di-heme cytochrome c peroxidase (2009), J. Mol. Biol., 393, 951-965.
[Schuetz 2011] Schuetz, B.; Seidel, J.; Sturm, G.; Einsle, O.; Gescher, J. Investigation of the electron transport chain to and the catalytic activity of the diheme cytochrome c peroxidase CcpA of Shewanella oneidensis (2011), Appl. Environ. Microbiol., 77, 6172-6180.
[Jasion 2012a] Jasion, V.S.; Poulos, T.L. Leishmania major peroxidase is a cytochrome c peroxidase (2012), Biochemistry, 51, 2453-2460.
[Seidel 2012] Seidel, J.; Hoffmann, M.; Ellis, K.E.; Seidel, A.; Spatzal, T.; Gerhardt, S.; Elliott, S.J.; Einsle, O. MacA is a second cytochrome c peroxidase of Geobacter sulfurreducens (2012), Biochemistry, 51, 2747-2756.
[Pulcu 2012] Pulcu, G.S.; Frato, K.E.; Gupta, R.; Hsu, H.R.; Levine, G.A.; Hendrich, M.P.; Elliott, S.J. The diheme cytochrome c peroxidase from Shewanella oneidensis requires reductive activation (2012), Biochemistry, 51, 974-985.
[Volkov 2013] Volkov, A.N.; Wohlkonig, A.; Soror, S.H.; van Nuland, N.A. Expression, purification, characterization, and solution nuclear magnetic resonance study of highly deuterated yeast cytochrome C peroxidase with enhanced solubility (2013), Biochemistry, 52, 2165-2175.
[Bidwai 2013] Bidwai, A.K.; Meyen, C.; Kilheeney, H.; Wroblewski, D.; Vitello, L.B.; Erman, J.E. Apolar distal pocket mutants of yeast cytochrome c peroxidase: hydrogen peroxide reactivity and cyanide binding of the TriAla, TriVal, and TriLeu variants (2013), Biochim. Biophys. Acta, 1834, 137-148.
[Erman 2013] Erman, J.E.; Kilheeney, H.; Bidwai, A.K.; Ayala, C.E.; Vitello, L.B. Peroxygenase activity of cytochrome c peroxidase and three apolar distal heme pocket mutants: hydroxylation of 1-methoxynaphthalene (2013), BMC Biochem., 14, 19.
[Martins 2013] Martins, D.; Kathiresan, M.; English, A.M. Cytochrome c peroxidase is a mitochondrial heme-based H2O2 sensor that modulates antioxidant defense (2013), Free Radic. Biol. Med., 65C, 541-551.
[DiCarlo 2011] DiCarlo, C.M.; Vitello, L.B.; Erman, J.E. Reduction potential of yeast cytochrome c peroxidase and three distal histidine mutants: dependence on pH (2011), J. Inorg. Biochem., 105, 532-537.
[Charoensuk 2011] Charoensuk, K.; Irie, A.; Lertwattanasakul, N.; Sootsuwan, K.; Thanonkeo, P.; Yamada, M. Physiological importance of cytochrome c peroxidase in ethanologenic thermotolerant Zymomonas mobilis (2011), J. Mol. Microbiol. Biotechnol., 20, 70-82.
[Jasion 2012b] Jasion, V.S.; Doukov, T.; Pineda, S.H.; Li, H.; Poulos, T.L. Crystal structure of the Leishmania major peroxidase-cytochrome c complex (2012), Proc. Natl. Acad. Sci. USA, 109, 18390-18394.
[Chinchilla 2014] Chinchilla, D.; Kilheeney, H.; Vitello, L.; Erman, J. Kinetic and equilibrium studies of acrylonitrile binding to cytochrome c peroxidase and oxidation of acrylonitrile by cytochrome c peroxidase compound I (2014), Biochem. Biophys. Res. Commun., 443, 200-204 .
[Frato 2016] Frato, K.E.; Walsh, K.A.; Elliott, S.J. Functionally distinct bacterial cytochrome c peroxidases proceed through a common (electro)catalytic intermediate (2016), Biochemistry, 55, 125-132 .
[Shin 2017] Shin, Y.; Lee, S.; Ku, M.; Kwak, M.K.; Kang, S.O. Cytochrome c peroxidase regulates intracellular reactive oxygen species and methylglyoxal via enzyme activities of erythroascorbate peroxidase and glutathione-related enzymes in Candida albicans (2017), Int. J. Biochem. Cell Biol., 92, 183-201 .